eritoran
Mus musculus, Comparative Toxicogenomics Database, MeSH C512420

Interactions in context:
- eritoran inhibits the reaction [ATP7B mutant form results in increased expression of IL1B protein] (PMID 38761876)
- eritoran inhibits the reaction [ATP7B mutant form results in increased expression of IL6 protein] (PMID 38761876)
- eritoran inhibits the reaction [ATP7B mutant form results in increased expression of MYD88 protein] (PMID 38761876)
- eritoran inhibits the reaction [ATP7B mutant form results in increased expression of PTGS2 protein] (PMID 38761876)
- eritoran inhibits the reaction [ATP7B mutant form results in increased expression of RELA protein] (PMID 38761876)
- eritoran inhibits the reaction [ATP7B mutant form results in increased expression of TLR4 protein] (PMID 38761876)
- eritoran inhibits the reaction [ATP7B mutant form results in increased expression of TNF protein] (PMID 38761876)
- eritoran inhibits the reaction [NLRP3 mutant form results in increased expression of BAX protein] (PMID 38761876)
- eritoran inhibits the reaction [NLRP3 mutant form results in decreased expression of BCL2 protein] (PMID 38761876)
- eritoran inhibits the reaction [NLRP3 mutant form results in increased cleavage of CASP1 protein] (PMID 38761876)
- eritoran inhibits the reaction [NLRP3 mutant form results in increased cleavage of CASP3 protein] (PMID 38761876)
- eritoran inhibits the reaction [NLRP3 mutant form results in increased cleavage of CASP8 protein] (PMID 38761876)
- eritoran inhibits the reaction [Azathioprine results in increased expression of GPT protein] (PMID 24184165)
- eritoran inhibits the reaction [Diclofenac results in increased expression of GPT protein] (PMID 24747151)
- eritoran inhibits the reaction [Dicloxacillin results in increased expression of GPT protein] (PMID 24747151)
- eritoran inhibits the reaction [Halothane results in increased expression of GPT protein] (PMID 24747151)
- eritoran inhibits the reaction [NLRP3 mutant form results in increased cleavage of GSDMD protein] (PMID 38761876)
- eritoran inhibits the reaction [NLRP3 mutant form results in increased expression of and results in increased phosphorylation of MLKL protein] (PMID 38761876)
- eritoran inhibits the reaction [NLRP3 mutant form results in increased expression of and results in increased phosphorylation of RIPK3 protein] (PMID 38761876)
- eritoran inhibits the reaction [NLRP3 mutant form results in increased expression of TLR4 protein] (PMID 38761876)

Effects on cell and tissue processes:
- eritoran inhibits the reaction [ATP7B mutant form results in increased apoptotic process], in Testis (PMID 38761876)
- eritoran inhibits the reaction [ATP7B mutant form results in increased leukocyte migration involved in inflammatory response], in Seminiferous Tubules (PMID 38761876)
- eritoran inhibits the reaction [ATP7B mutant form results in decreased mitochondrion organization], in Testis, Mitochondria (PMID 38761876)
- eritoran inhibits the reaction [ATP7B mutant form results in decreased spermatogenesis], in Seminiferous Tubules (PMID 38761876)
- eritoran inhibits the reaction [ATP7B mutant form results in decreased spermatogenesis], in Epididymis (PMID 38761876)
